# BRG1-associated factor 45A
KEGG ortholog K22197
Symbol: BAF45A, PHF10

[Pathways]
  ATP-dependent chromatin remodeling (map03082)
  Hepatocellular carcinoma (map05225)

[Functional classification]
  KEGG Orthology (KO) > Brite Hierarchies > Protein families: genetic information processing > Chromosome and associated proteins
  Chromosome and associated proteins > Eukaryotic type > Chromatin remodeling factors > PBAF complex

[Genes in model organisms]
  Homo sapiens (human): PHF10
  Mus musculus (house mouse): Phf10
  Caenorhabditis elegans (nematode): phf-10
  Rattus norvegicus (rat): Phf10
  Danio rerio (zebrafish): phf10

[References]
  Banga SS et al. PHF10 is required for cell proliferation in normal and SV40-immortalized human fibroblast cells. Cytogenet Genome Res 126:227-42 (2009) PMID:20068294
